Thrombin signalling through proteinase activated receptors (PARs)

Organism: Homo sapiens
Source: Reactome R-HSA-456926

Thrombin activates proteinase activated receptors (PARs) that signal through heterotrimeric G proteins of the G12/13 and Gq families, thereby connecting to a host of intracellular signaling pathways. Thrombin activates PARs by cleaving an N-terminal peptide that then binds to the body of the receptor to effect transmembrane signaling. Intermolecular ligation of one PAR molecule by another can occur but is less efficient than self-ligation. A synthetic peptide of sequence SFLLRN, the first six amino acids of the new N-terminus generated when thrombin cleaves PAR1, can activate PAR1 independent of protease and receptor cleavage. PARs are key to platelet activation. Four PARs have been identified, of which PARs 1 ,3 and 4 are substrates for thrombin. In humans PAR 1 is the predominant thrombin receptor followed by PAR4 which is less responsive to thrombin. PAR 3 is not considered important for human platelet responses as it is minimally expressed, though this is not the case for mouse. PAR2 is not expressed in platelets. In mouse platelets, Gq is necessary for platelet secretion and aggregation in response to thrombin but is not necessary for thrombin-triggered shape change. G13 appears to contribute to platelet aggregation as well as shape change in response to low concentrations of thrombin but to be unnecessary at higher agonist concentrations; G12 appears to be dispensable for thrombin signaling in platelets. G alpha (q) activates phospholipase C beta thereby triggering phosphoinositide hydrolysis, calcium mobilization and protein kinase C activation. This provides a path to calcium-regulated kinases and phosphatases, GEFs, MAP kinase cassettes and other proteins that mediate cellular responses ranging from granule secretion, integrin activation, and aggregation in platelets. Gbeta:gamma subunits can activate phosphoinositide-3 kinase and other lipid modifying enzymes, protein kinases, and channels. PAR1 activation indirectly leads to activation of cell surface 'sheddases' that liberate ligands for receptor tyrosine kinases, providing a link between thrombin and receptor tyrosine kinases involved in cell growth and differentiation. The pleiotrophic effects of PAR activation are consistent with many of thrombin's diverse actions on cells.
PMID: 8982657, 16102047, 11001069

Parent pathway: Platelet activation, signaling and aggregation

Steps, following the curated links (steps without a link are placed after those that make their inputs):

Step 1: Thrombin-mediated activation of Proteinase-activated receptors
Reaction: PAR3, 4 [plasma membrane] → PAR N-teminal fragments [extracellular region] + Thrombin-activated PARs [plasma membrane]
Catalyst: FIIa [extracellular region], serine-type endopeptidase activity (EC 3.4.21.-)
Thrombin signaling is mediated at least in part by a small family of G protein-coupled Proteinase Activated Receptors (PARs). Human platelet activation by thrombin is mediated predominantly by PAR1; PAR4-induced platelet responses are less pronounced. PAR2 is not present in human platelets. PARs 1, 3 and 4 are activated when thrombin cleaves an N-terminal exodomain. This cleavage event unmasks a new N-terminus that serves as a tethered ligand that binds intramolecularly to the body of the receptor to effect transmembrane signaling. Intermolecular ligation of one PAR molecule by another can occur but, not surprisingly, appears to be less efficient than self-ligation. A synthetic peptide of sequence SFLLRN, the first six amino acids of the new N-terminus generated when thrombin cleaves PAR1, can activate PAR1 independent of protease and receptor cleavage. In addition to providing evidence for the tethered ligand mechanism, such tethered ligand-mimicking peptides have provided a convenient pharmacological tool for probing the effects of PAR activation in cells and tissues.
Where:
  PAR3, 4 = any of F2RL2(22-374), F2RL3(18-385)
  PAR N-teminal fragments = any of F2RL2(22-38), F2RL3(18-47)
  Thrombin-activated PARs = any of F2RL2, F2RL3
  FIIa = complex of 6 Ca2+, F2(364-622), F2(315-363)
PMID: 1672265, 9087410, 9618465
Leads to: step 6, step 12, step 9, step 2

Step 2: F2R binds ARRB1
Reaction: ARRB1 [cytosol] + F2R(42-425) [plasma membrane] → F2R:ARRB1 [plasma membrane]
Following receptor activation, PAR1 complexes with beta-arrestin. Beta-arrestins are adaptor proteins that play a central role in GPCR desensitization and internalization, and also act as scaffolds for the formation of signalling complexes that are independent of G-protein signalling.
Where:
  F2R:ARRB1 = complex of ARRB1, F2R(42-425)
PMID: 16580177, 17305471
Leads to: step 3

Step 3: F2R:ARRB1 binds MAPKs, SRC-1
Reaction: F2R:ARRB1 [plasma membrane] + SRC-1 [cytosol] + MAPKs [cytosol] → F2R:ARRB1:MAPKs:SRC-1 [plasma membrane]
Beta-arrestins can serve as scaffolding molecules that facilitate G-protein independent cell signaling
Where:
  MAPKs = any of MAPK1, MAPK3
  F2R:ARRB1:MAPKs:SRC-1 = complex of F2R:ARRB1, SRC-1, MAPKs
PMID: 16580177, 17305471, 9924018
Leads to: step 4

Step 4: SRC-1 is activated (in F2R:ARRB1:MAPKs:SRC-1)
Reaction: F2R:ARRB1:MAPKs:SRC-1 → F2R:ARRB1:MAPKs:active SRC-1
Compartment: plasma membrane
The activity of Src-kinase is increased when bound to Beta-arrestin-1. The mechanism for this activation is not clear. Src bound to beta -arrestin 1 is substantially dephosphorylated at Tyr530 and this is often associated with Src activation. Binding results with Y530F mutants of Src suggest that binding of Src to arrestin causes a conformational activation of the kinase, rather than a change in phosphorylation. However, increased phosphorylation of Src Tyr419 in cells overexpressing beta-arrestin-1 has been reported to correlate with PAR1 activation, beta-arrestin signalling complex formation, and increased ERK activation.
Where:
  F2R:ARRB1:MAPKs:active SRC-1 = complex of F2R:ARRB1, c-Src, MAPKs
PMID: 16580177, 9924018
Leads to: step 5

Step 5: Activated SRC-1 activates MAPKs (in F2R:ARRB1:MAPKs:active SRC-1)
Reaction: F2R:ARRB1:MAPKs:active SRC-1 → F2R:ARRB1:active MAPKs:active SRC-1
Compartment: plasma membrane
Catalyst: F2R:ARRB1:MAPKs:active SRC-1, protein tyrosine kinase activity (active unit: c-Src) (EC 2.7.10.2)
Within the beta-arrestin-1:Src:ERK complex, activated Src phosphorylates and activates ERK. ERK activation requires dual Thr and Tyr phosphorylations, at Thr202/Tyr204 for human ERK1 and Thr185/Tyr187 for human ERK2. Significant ERK activation requires phosphorylation at both sites, with Tyr phosphorylation preceding that of Thr. This reaction is given as a black-box event because the phosphorylation state of ERK on binding to beta-arrestin-1 is unknown.
Where:
  F2R:ARRB1:active MAPKs:active SRC-1 = complex of p-T,Y MAPKs, F2R:ARRB1, c-Src
  p-T,Y MAPKs = any of p-T202,Y204-MAPK3, p-T185,Y187-MAPK1
  p-T202,Y204-MAPK3: with O-phospho-L-threonine at 202, O4'-phospho-L-tyrosine at 204
  p-T185,Y187-MAPK1: with O-phospho-L-threonine at 185, O4'-phospho-L-tyrosine at 187
PMID: 16580177, 9228083

Step 6: Thrombin-activated PARs binds G-protein Gq
Reaction: Thrombin-activated PARs + Heterotrimeric G-protein Gq/11 (inactive) → Thrombin-activated PARs:Gq (inactive)
Compartment: plasma membrane
Thrombin signalling through PARs is mediated in part through the Gq family of G-proteins. Gq knockout mice have defective platelet responses to thrombin (as well as to ADP and thromboxane).
Where:
  Heterotrimeric G-protein Gq/11 (inactive) = complex of G-protein alpha (q/11):GDP, G-protein beta-gamma complex
  G-protein alpha (q/11):GDP = complex of G-protein alpha (q/11/14/15), GDP
  G-protein alpha (q/11/14/15) = any of GNA11, GNA14, GNA15, GNAQ
  G-protein beta-gamma complex = complex of G-protein gamma subunit, GNB
  G-protein gamma subunit = any of GNG2, GNG3, GNG4, GNG5, GNG7, GNG8, GNGT2, GNG10, GNG11, GNG12, GNG13, GNGT1
  GNB = any of GNB1, GNB2, GNB3, GNB4, GNB5
  Thrombin-activated PARs:Gq (inactive) = complex of Thrombin-activated PARs, Heterotrimeric G-protein Gq/11 (inactive)
PMID: 8982657, 9296496
Leads to: step 7

Step 7: Gq activation by PAR
Reaction: GTP [cytosol] + Thrombin-activated PARs:Gq (inactive) [plasma membrane] → Thrombin-activated PAR:Gq (active) [plasma membrane] + GDP [cytosol]
Catalyst: Thrombin-activated PARs [plasma membrane], G protein-coupled receptor activity
Activated PAR stimulates the G alpha (q) subunit to release GDP and bind GTP (which is present in much greater concentrations physiologically). This activation is required for Gq to participate in downstream signalling events.
Where:
  Thrombin-activated PAR:Gq (active) = complex of Thrombin-activated PARs, Heterotrimeric G-protein Gq (active)
  Heterotrimeric G-protein Gq (active) = complex of G-protein alpha (q/11): GTP, G-protein beta-gamma complex
  G-protein alpha (q/11): GTP = complex of GTP, G-protein alpha (q/11/14/15)
PMID: 16102047
Leads to: step 8

Step 8: Thrombin-activated PARs:Gq (active) dissociate
Reaction: Thrombin-activated PAR:Gq (active) → G-protein alpha (q/11): GTP + Thrombin-activated PARs + G-protein beta-gamma complex
Compartment: plasma membrane
The classical view of G-protein signalling is that the G-protein alpha subunit dissociates from the beta:gamma dimer. Activated G alpha (s) and the beta:gamma dimer then participate in separate signaling cascades. Although G protein dissociation has been contested (e.g. Bassi et al. 1996), recent in vivo experiments have demonstrated that dissociation does occur, though possibly not to completion (Lambert 2008).
PMID: 8736705, 18577758
Leads on, in another pathway, to: G alpha (q) auto-inactivates by hydrolysing GTP to GDP (in G alpha (q) signalling events); PAK1:ARHGEF6 complex binds G-protein beta-gamma complex (in G beta:gamma signalling through CDC42); G beta-gamma complex and PIP3 recruit BTK to membrane (in G beta:gamma signalling through BTK); G alpha (q) binds to Trio family RhoGEFs (in G alpha (q) signalling events); Gbeta:gamma activation of PLC beta (in G beta:gamma signalling through PLC beta); GRK2 sequesters activated Gq (in G alpha (q) signalling events); G alpha (q) inhibits PI3K alpha (in G alpha (q) signalling events); GRK5 sequesters activated Gq (in G alpha (q) signalling events); Gbeta:gamma recruits PI3K gamma (in G beta:gamma signalling through PI3Kgamma); PLC beta is activated by G alpha (q) (in G alpha (q) signalling events)

Step 9: Thrombin-activated PARs binds G-protein G12/13
Reaction: G-protein G12/G13 (inactive) + Thrombin-activated PARs → Thrombin activated PAR:G12/13 (inactive)
Compartment: plasma membrane
Thrombin receptors activate G-proteins in the G12/13 family. Gq knockout mice exhibit defective platelet activation, but retain shape change responses to thrombin, mediated by G12/13.
Where:
  G-protein G12/G13 (inactive) = any of Heterotrimeric G-protein G12 (inactive), Heterotrimeric G-protein G13 (inactive)
  Heterotrimeric G-protein G12 (inactive) = complex of G-protein alpha (12):GDP, G-protein beta-gamma complex
  G-protein alpha (12):GDP = complex of GNA12, GDP
  Heterotrimeric G-protein G13 (inactive) = complex of G-protein alpha (13):GDP, G-protein beta-gamma complex
  G-protein alpha (13):GDP = complex of GDP, GNA13
  Thrombin activated PAR:G12/13 (inactive) = complex of G-protein G12/G13 (inactive), Thrombin-activated PARs
PMID: 8290554, 9296496, 15878870
Leads to: step 10

Step 10: G12/13 activation by PAR
Reaction: GTP [cytosol] + Thrombin activated PAR:G12/13 (inactive) [plasma membrane] → GDP [cytosol] + Thrombin activated PAR:G12/13 (active) [plasma membrane]
Catalyst: Thrombin-activated PARs [plasma membrane], G protein-coupled receptor activity
PAR1, 3 and 4 have been shown to directly couple with G12/13 (Offermanns et al. 1994). G12 and G13 have overlapping but distinct signalling roles (Suzuki et al. 2009). Evidence from conditional knockout mice (KOs) suggests that G13 is the subtype responsible for platelet shape change and aggregation responses in response to low and intermediate concentrations of thrombin, thromboxane and collagen. Platelets from G12 KOs were indistinguishable from wild-type, while those from mice with disrupted G13 had impaired shape change and aggregation responses, failed to form stable thrombi ex vivo, and exhibited a large increase in tailbleeding times (Moers et al. 2003). Both subtypes of G12/13 are unnecessary for platelet shape change and aggregation at higher agonist concentrations. The alpha-subunits of G12 and 13 bind RhoGEFs (guanine nucleotide exchange factors, which activate small G proteins) providing a path to Rho-mediated cytoskeletal responses that are involved in shape change in platelets and permeability and migration in endothelial cells.
Where:
  Thrombin activated PAR:G12/13 (active) = complex of Thrombin-activated PARs, G-protein G12/G13 (active)
  G-protein G12/G13 (active) = any of Heterotrimeric G-protein G12 (active), Heterotrimeric G-protein G13 (active)
  Heterotrimeric G-protein G12 (active) = complex of G-protein alpha (12):GTP, G-protein beta-gamma complex
  G-protein alpha (12):GTP = complex of GTP, GNA12
  Heterotrimeric G-protein G13 (active) = complex of G-protein alpha (13):GTP, G-protein beta-gamma complex
  G-protein alpha (13):GTP = complex of GTP, GNA13
PMID: 16102047, 8290554, 14528298, 19212140
Leads to: step 11

Step 11: Thrombin-activated PARs:G12/13 (active) dissociate
Reaction: Thrombin activated PAR:G12/13 (active) → G-protein alpha (12/13):GTP + Thrombin-activated PARs + 2 G-protein beta-gamma complex
Compartment: plasma membrane
The classical view of G-protein signalling is that the G-protein alpha subunit dissociates from the beta:gamma dimer. Activated G alpha (s) and the beta:gamma dimer then participate in separate signaling cascades. Although G protein dissociation has been contested (e.g. Bassi et al. 1996), recent in vivo experiments have demonstrated that dissociation does occur, though possibly not to completion (Lambert 2008).
Where:
  G-protein alpha (12/13):GTP = any of G-protein alpha (12):GTP, G-protein alpha (13):GTP
PMID: 8736705, 18577758
Leads on, in another pathway, to: PAK1:ARHGEF6 complex binds G-protein beta-gamma complex (in G beta:gamma signalling through CDC42); G beta-gamma complex and PIP3 recruit BTK to membrane (in G beta:gamma signalling through BTK); LARG activation by G alpha 12/13 (in G alpha (12/13) signalling events); Gbeta:gamma activation of PLC beta (in G beta:gamma signalling through PLC beta); Gbeta:gamma recruits PI3K gamma (in G beta:gamma signalling through PI3Kgamma); G alpha (12/13) auto-inactivates by hydrolysing GTP to GDP (in G alpha (12/13) signalling events); G alpha (13) activates Rho guanine nucleotide exchange factor 1 (p115-RhoGEF) (in G alpha (12/13) signalling events)

Step 12: F2R binds ARRB2
Reaction: ARRB2 [cytosol] + F2R(42-425) [plasma membrane] → F2R:ARRB2 [plasma membrane]
Following receptor activation, PAR1 complexes with beta-arrestin. Beta-arrestins are adaptor proteins that play a central role in GPCR desensitization and internalization, and also act as scaffolds for the formation of signalling complexes that are independent of G-protein signalling.
Where:
  F2R:ARRB2 = complex of ARRB2, F2R(42-425)
PMID: 16580177, 17305471
Leads to: step 13

Step 13: F2R:ARRB2 binds MAPKs, SRC-1
Reaction: F2R:ARRB2 [plasma membrane] + SRC-1 [cytosol] + MAPKs [cytosol] → F2R:ARRB2:MAPKs:SRC-1 [plasma membrane]
Beta-arrestins can serve as scaffolding molecules that facilitate G-protein independent cell signaling
Where:
  F2R:ARRB2:MAPKs:SRC-1 = complex of SRC-1, F2R:ARRB2, MAPKs
PMID: 16580177, 17305471
Leads to: step 14

Step 14: SRC-1 bound to ARRB2 is not activated
Reaction: F2R:ARRB2:MAPKs:SRC-1 → F2R:ARRB2:MAPKs:SRC-1
Compartment: plasma membrane
Activated PAR1 can induce the formation of signalling complexes with a beta-arrestin scaffold. When beta-arrestin-1 is incorporated this leads to Src and subsequent ERK activation. In contrast, complexes containing beta-arrestin-2 do not lead to Src and ERK activation.
PMID: 16580177

Step 15: pro-F2R binds vorapaxar
Reaction: vorapaxar [extracellular region] + pro-F2R [plasma membrane] → pro-F2R:vorapaxar [plasma membrane]
Thrombin activates proteinase activated receptors (PARs) that signal through heterotrimeric G proteins of the G12/13 and Gq families. In human platelets, PAR1 (F2R) is the predominant thrombin receptor. Gq is necessary for platelet secretion and aggregation in response to thrombin but is not necessary for thrombin-triggered shape change. G13 appears to contribute to platelet aggregation as well as shape change in response to low concentrations of thrombin but to be unnecessary at higher agonist concentrations; G12 appears to be dispensable for thrombin signaling in platelets.
Vorapaxar is a tricyclic himbacine-derived selective inhibitor of F2R which leads to the prevention of thrombin-related platelet aggregation (Bonaca & Morrow 2009, Ueno et al. 2010). Vorapaxar is indicated for reducing the incidence of thrombotic cardiovascular events in patients with a history of myocardial infarction or with peripheral arterial disease.
From recent data, key findings in COVID-19 patients include thrombosis and endotheliitis. Activation of F2R, in particular by thrombin, is a critical element in platelet aggregation and coagulation. F2R activation also impacts on the actions of other cell types involved in COVID-19 pathobiology, including endothelial cells, fibroblasts and pulmonary alveolar epithelial cells. Antagonism of F2R by vorapaxar may have a possible beneficial role in the treatment of COVID-19 patients (Sriram & Insel 2020).
Where:
  vorapaxar = vorapaxar [Guide to Pharmacology:4047]
  pro-F2R:vorapaxar = complex of vorapaxar, pro-F2R
PMID: 19715408, 32639031, 20670195

Step 16: Activated thrombin (factor IIa) cleaves F2R (PAR1), activating it
Reaction: pro-F2R [plasma membrane] → F2R(42-425) [plasma membrane] + F2R(27-41) [extracellular region]
Catalyst: FIIa [extracellular region], serine-type endopeptidase activity (EC 3.4.21.-)
Thrombin activates proteinase activated receptors (PARs) that signal through heterotrimeric G proteins of the G12/13 and Gq families. In human platelets, PAR1 (F2R) is the predominant thrombin receptor (Vu et al. 1991). Gq is necessary for platelet secretion and aggregation in response to thrombin but is not necessary for thrombin-triggered shape change. G13 appears to contribute to platelet aggregation as well as shape change in response to low concentrations of thrombin but to be unnecessary at higher agonist concentrations; G12 appears to be dispensable for thrombin signaling in platelets.
The proprotein form of F2R is activated when thrombin cleaves the N-terminal exodomain. This cleavage event unmasks a new N-terminus that serves as a tethered ligand that binds intramolecularly to the body of the receptor to effect transmembrane signaling (Vu et al. 1991). Intermolecular ligation of one PAR molecule by another can occur but, not surprisingly, appears to be less efficient than self-ligation. A synthetic peptide of sequence SFLLRN, the first six amino acids of the new N-terminus generated when thrombin cleaves PAR1, can activate PAR1 independent of protease and receptor cleavage. In addition to providing evidence for the tethered ligand mechanism, such tethered ligand-mimicking peptides have provided a convenient pharmacological tool for probing the effects of PAR activation in cells and tissues.
PMID: 1672265

Members (32): ARRB1, ARRB2, F2, F2R, F2RL2, F2RL3, GNA11, GNA12, GNA13, GNA14, GNA15, GNAQ, GNB1, GNB2, GNB3, GNB4, GNB5, GNG10, GNG11, GNG12, GNG13, GNG2, GNG3, GNG4, GNG5, GNG7, GNG8, GNGT1, GNGT2, MAPK1, MAPK3, SRC